MNXR161325: Phospholipid: diacylglycerol acyltransferase (16:1(9Z)/20:5(5Z,8Z,11Z,14Z,17Z)/18:1(9Z))

Reaction: 1,2-Diacyl-sn-glycerol(16:1(9Z)/20:5(5Z,8Z,11Z,14Z,17Z)) (MNXM1091529) + Phosphatidylcholine(16:0/18:1(9Z)) (MNXM1093721) = 1-16:0-2-lysophosphatidylcholine (MNXM1091649) + Triacylglycerol (16:1(9Z)/20:5(5Z,8Z,11Z,14Z,17Z)/18:1(9Z)) (MNXM1094206)
Not balanced or not checked.
Compounds:
- 1,2-Diacyl-sn-glycerol(16:1(9Z)/20:5(5Z,8Z,11Z,14Z,17Z)) (MNXM1091529; biggM:12dgr1619Z205n3)
- Phosphatidylcholine(16:0/18:1(9Z)) (MNXM1093721; biggM:pc1601819Z)
- 1-16:0-2-lysophosphatidylcholine (MNXM1091649; biggM:1agpc160)
- Triacylglycerol (16:1(9Z)/20:5(5Z,8Z,11Z,14Z,17Z)/18:1(9Z)) (MNXM1094206; biggM:tag1619Z205n31819Z)

The same reaction in each source database:
- BiGG PLDAGAT_HDE_EPA_OLE_PC_2_c (Phospholipid: diacylglycerol acyltransferase (16:1(9Z)/20:5(5Z,8Z,11Z,14Z,17Z)/18:1(9Z))): 1-16:0-2-lysophosphatidylcholine + Triacylglycerol (16:1(9Z)/20:5(5Z,8Z,11Z,14Z,17Z)/18:1(9Z)) = 1,2-Diacyl-sn-glycerol(16:1(9Z)/20:5(5Z,8Z,11Z,14Z,17Z)) + Phosphatidylcholine(16:0/18:1(9Z))
